Signaling by ERBB2 ECD mutants

Organism: Homo sapiens
Source: Reactome R-HSA-9665348

Parent pathway: Signaling by ERBB2 in Cancer

ERBB2 extracellular domain (ECD) mutants harbor missense mutations that lead to substitutions of amino acid residues in the heterodimerization arm contact surface, involved in formation of ERBB2 heterodimers. The functionally studied ERBB2 ECD mutants, ERBB2 G309A (Bose et al. 2013), ERBB2 G309E (Greulich et al. 2012) and ERBB2 S310F (Greulich et al. 2012) seem to preferntially heterodimerize with EGFR. Heterodimerization of ERBB2 G309E involves formation of disulfide bonds (Greulich et al. 2012). ERBB2 S310F shows stronger activation of downstream signaling than ERBB2 G309A and ERBB2 G309E, and is hyperphosphorylated on tyrosine residues in the C-tail (Greulich et al. 2012), while the C-tail phosphorylation of ERBB2 G309A (Bose et al. 2013) and ERBB2 G309E (Greulich et al. 2012) is comparable to the wild type ERBB2.
RAS signaling and PLCgamma1 signaling are activated dowsntream of all three ERBB2 ECD mutants, ERBB2 G309A (Bose et al. 2013), ERBB2 G309E (Greulich et al. 2012) and ERBB2 S310F (Greulich et al. 2012), as evidenced by activating phosphorylation on ERKs (MAPK1 and MAPK3) and PLCG1, respectively. ERBB2 G309E and ERBB2 S310F also activate PI3K/AKT signaling, demonstrated by activating phosphorylation of AKT1 (Greulich et al. 2012). Activation of PI3K/AKT signaling downstream of ERBB2 G309A has not been tested. Signaling downstream of ERBB2 S310Y has been poorly characterized and it is annotated as a candidate. Many regulators of cell migration show increased phosphorylation in cells expressing ERBB2 G309E and ERBB2 S310F (Greulich et al. 2012).
Comapred with the wild type ERBB2, ERBB2 G309E, ERBB2 S310F and ERBB2 S310Y are more sensitive to the ERBB2-directed therapeutic antibody trastuzumab (herceptin) and to tyrosine kinase inhibitors lapatinib, neratinib and afatinib (Greulich et al. 2012). ERBB2 G309A was also responsive to trastuzumab, lapatinib and neratinib (Bose et al. 2013).
References, PMID: 23220880, 22908275

Steps, following the curated links (steps without a link are placed after those that make their inputs):

Step 1: ERBB2 ECD mutants heterodimerize with EGFR
ERBB2 extracellular domain (ECD) mutants harbor missense mutations that lead to substitutions of amino acid residues in the heterodimerization arm contact surface, involved in formation of ERBB2 heterodimers. The functionally studied ERBB2 ECD mutants, ERBB2 G309A (Bose et al. 2013), ERBB2 G309E (Greulich et al. 2012) and ERBB2 S310F (Greulich et al. 2012) seem to preferntially heterodimerize with EGFR. Heterodimerization of ERBB2 G309E involves formation of disulfide bonds (Greulich et al. 2012).
ERBB2 ECD mutants:ERBIN:HSP90:CDC37 [plasma membrane] + EGF:EGFR [plasma membrane] => HSP90 [cytosol] + ERBB2 ECD mutants:EGF:EGFR [plasma membrane] + CDC37 homodimer [cytosol] + ERBIN [plasma membrane]
Where:
  ERBB2 ECD mutants:ERBIN:HSP90:CDC37 = complex of HSP90, CDC37 homodimer, ERBB2 ECD mutants, ERBIN
  HSP90 = complex of 2 HSP90AA1(2-732)
  CDC37 homodimer = complex of 2 CDC37
  ERBB2 ECD mutants = any of ERBB2 G309A, ERBB2 G309E, ERBB2 S310F, ERBB2 S310Y
  EGF:EGFR = complex of EGFR, EGF
  ERBB2 ECD mutants:EGF:EGFR = complex of ERBB2 ECD mutants, EGF:EGFR
References, PMID: 23220880, 22908275
Next: step 2

Step 2: Heterodimers of ERBB2 ECD mutants and EGFR trans-autophosphorylate
ERBB2 S310F shows stronger activation of downstream signaling than ERBB2 G309A and ERBB2 G309E, and is hyperphosphorylated on tyrosine residues in the C-tail (Greulich et al. 2012), while the C-tail phosphorylation of ERBB2 G309A (Bose et al. 2013) and ERBB2 G309E (Greulich et al. 2012) is comparable to the wild type ERBB2. Phosphorylation of EGFR was demonstrated in the presence of ERBB2 G309A (Bose et al. 2013). Except for ERBB2 C-tail tyrosine residues Y1221 and Y1222, which were shown to undergo trans-autophosphorylation in ERBB2 G309E, ERBB2 S310F and ERBB2 S310Y (Greulich et al. 2012), phosphorylation of specific tyrosine residues in ERBB2 and EGFR has not been examined and they are assumed to be the same as in the wild type ERBB2 heterodimers with EGFR.
ERBB2 ECD mutants:EGF:EGFR [plasma membrane] + 12 ATP [cytosol] => 12 ADP [cytosol] + p-6Y-ERBB2 ECD mutants:EGF:p-6Y-EGFR [plasma membrane]
Catalyst: ERBB2 ECD mutants:EGF:EGFR [plasma membrane], protein tyrosine kinase activity (EC 2.7.10.2)
Inhibited by: ERBB2 ECD mutants:ERBIN:HSP90:CDC37:TKIs [plasma membrane] (active unit: Anti-ERBB2 TKIs) | ERBB2 ECD mutants:ERBIN:HSP90:CDC37:trastuzumab [plasma membrane] (active unit: D5v8 (5082))
Where:
  p-6Y-ERBB2 ECD mutants:EGF:p-6Y-EGFR = complex of EGF:p-6Y-EGFR, p-6Y-ERBB2 ECD mutants
  EGF:p-6Y-EGFR = complex of p-6Y-EGFR, EGF
  p-6Y-EGFR: with O4'-phospho-L-tyrosine at 1016, O4'-phospho-L-tyrosine at 1069, O4'-phospho-L-tyrosine at 1092, O4'-phospho-L-tyrosine at 1110, O4'-phospho-L-tyrosine at 1172, O4'-phospho-L-tyrosine at 1197
  p-6Y-ERBB2 ECD mutants = any of p-6Y-ERBB2 G309A, p-6Y-ERBB2 G309E, p-6Y-ERBB2 S310F, p-6Y-ERBB2 S310Y
  p-6Y-ERBB2 G309A: with O4'-phospho-L-tyrosine at 1023, O4'-phospho-L-tyrosine at 1139, O4'-phospho-L-tyrosine at 1196, O4'-phospho-L-tyrosine at 1221, O4'-phospho-L-tyrosine at 1222, O4'-phospho-L-tyrosine at 1248
  p-6Y-ERBB2 G309E: with O4'-phospho-L-tyrosine at 1023, O4'-phospho-L-tyrosine at 1139, O4'-phospho-L-tyrosine at 1196, O4'-phospho-L-tyrosine at 1221, O4'-phospho-L-tyrosine at 1222, O4'-phospho-L-tyrosine at 1248
  p-6Y-ERBB2 S310F: with O4'-phospho-L-tyrosine at 1023, O4'-phospho-L-tyrosine at 1139, O4'-phospho-L-tyrosine at 1196, O4'-phospho-L-tyrosine at 1221, O4'-phospho-L-tyrosine at 1222, O4'-phospho-L-tyrosine at 1248
  p-6Y-ERBB2 S310Y: with O4'-phospho-L-tyrosine at 1023, O4'-phospho-L-tyrosine at 1139, O4'-phospho-L-tyrosine at 1196, O4'-phospho-L-tyrosine at 1221, O4'-phospho-L-tyrosine at 1222, O4'-phospho-L-tyrosine at 1248
  ERBB2 ECD mutants:ERBIN:HSP90:CDC37:TKIs = complex of Anti-ERBB2 TKIs, ERBB2 ECD mutants:ERBIN:HSP90:CDC37
  Anti-ERBB2 TKIs = any of Afatinib, HKI-272, Tykerb
  Afatinib = afatinib [Guide to Pharmacology:5667]
  HKI-272 = neratinib [Guide to Pharmacology:5686]
  Tykerb = lapatinib [Guide to Pharmacology:5692]
  ERBB2 ECD mutants:ERBIN:HSP90:CDC37:trastuzumab = complex of ERBB2 ECD mutants:ERBIN:HSP90:CDC37, D5v8 (5082)
References, PMID: 23220880, 22908275
Next: step 12, step 3, step 7, step 10

Step 3: Phosphorylated heterodimers of ERBB2 ECD mutants and EGFR bind SHC1
RAS signaling is activated dowsntream of ERBB2 ECD mutants ERBB2 G309A (Bose et al. 2013), ERBB2 G309E (Greulich et al. 2012) and ERBB2 S310F (Greulich et al. 2012), as evidenced by activating phosphorylation of ERKs (MAPK1 and MAPK3). It is assumed that phosphorylated heterodimers of ERBB2 ECD mutants and EGFR, like phosphorylated heterodimers of the wild type ERBB2, bind to SHC1.
p-6Y-ERBB2 ECD mutants:EGF:p-6Y-EGFR [plasma membrane] + SHC1(1-583) [cytosol] => p-6Y-ERBB2 ECD mutants:EGF:p-6Y-EGFR:SHC1 [plasma membrane]
Where:
  p-6Y-ERBB2 ECD mutants:EGF:p-6Y-EGFR:SHC1 = complex of p-6Y-ERBB2 ECD mutants:EGF:p-6Y-EGFR, SHC1(1-583)
References, PMID: 23220880, 22908275
Next: step 4

Step 4: Phosphorylated heterodimers of ERBB2 ECD mutants and EGFR phosphorylate SHC1
RAS signaling is activated dowsntream of ERBB2 ECD mutants ERBB2 G309A (Bose et al. 2013), ERBB2 G309E (Greulich et al. 2012) and ERBB2 S310F (Greulich et al. 2012), as evidenced by activating phosphorylation of ERKs (MAPK1 and MAPK3). It is assumed that phosphorylated heterodimers of ERBB2 ECD mutants and EGFR, like phosphorylated heterodimers of the wild type ERBB2, can bind to and phosphorylate SHC1.
p-6Y-ERBB2 ECD mutants:EGF:p-6Y-EGFR:SHC1 [plasma membrane] + 2 ATP [cytosol] => 2 ADP [cytosol] + p-6Y-ERBB2 ECD mutants:EGF:p-6Y-EGFR:p-Y349,Y350-SHC1 [plasma membrane]
Where:
  p-6Y-ERBB2 ECD mutants:EGF:p-6Y-EGFR:p-Y349,Y350-SHC1 = complex of p-Y349,Y350-SHC1, p-6Y-ERBB2 ECD mutants:EGF:p-6Y-EGFR
  p-Y349,Y350-SHC1: with O4'-phospho-L-tyrosine at 349, O4'-phospho-L-tyrosine at 350
References, PMID: 23220880, 22908275
Next: step 5

Step 5: Phosphorylated heterodimers of ERBB2 ECD mutants and EGFR recruit GRB2:SOS1 through SHC1
RAS signaling is activated dowsntream of ERBB2 ECD mutants ERBB2 G309A (Bose et al. 2013), ERBB2 G309E (Greulich et al. 2012) and ERBB2 S310F (Greulich et al. 2012), as evidenced by activating phosphorylation of ERKs (MAPK1 and MAPK3). It is assumed that phosphorylated heterodimers of ERBB2 ECD mutants and EGFR, like phosphorylated heterodimers of the wild type ERBB2, can recruit the GRB2:SOS1 complex through phosphorylated SHC1.
GRB2-1:SOS1 [cytosol] + p-6Y-ERBB2 ECD mutants:EGF:p-6Y-EGFR:p-Y349,Y350-SHC1 [plasma membrane] => p-6Y-ERBB2 ECD mutants:EGF:p-6Y-EGFR:p-Y349,Y350-SHC1:GRB2:SOS1 [plasma membrane]
Where:
  GRB2-1:SOS1 = complex of GRB2-1, SOS1
  p-6Y-ERBB2 ECD mutants:EGF:p-6Y-EGFR:p-Y349,Y350-SHC1:GRB2:SOS1 = complex of GRB2-1:SOS1, p-6Y-ERBB2 ECD mutants:EGF:p-6Y-EGFR:p-Y349,Y350-SHC1
References, PMID: 23220880, 22908275
Next: step 6

Step 6: RAS guanyl nucleotide exchange mediated by the p-6Y- ERBB2 ECD mutants:EGF:p-6Y-EGFR:p-SHC1:GRB2:SOS1
RAS signaling is activated dowsntream of ERBB2 ECD mutants ERBB2 G309A (Bose et al. 2013), ERBB2 G309E (Greulich et al. 2012) and ERBB2 S310F (Greulich et al. 2012), as evidenced by activating phosphorylation of ERKs (MAPK1 and MAPK3). It is assumed that phosphorylated heterodimers of ERBB2 ECD mutants and EGFR, like phosphorylated heterodimers of the wild type ERBB2, can recruit the GRB2:SOS1 complex through phosphorylated SHC1, leading to guanyl nucleotide exchange on RAS and activation of RAS signaling.
p21 RAS:GDP [plasma membrane] + GTP [cytosol] => GDP [cytosol] + p21 RAS:GTP [plasma membrane]
Catalyst: p-6Y-ERBB2 ECD mutants:EGF:p-6Y-EGFR:p-Y349,Y350-SHC1:GRB2:SOS1 [plasma membrane], guanyl-nucleotide exchange factor activity
Where:
  p21 RAS:GDP = complex of GDP, mature p21 RAS
  mature p21 RAS = any of S-Farn-Me-PalmS KRAS4A, S-Farn-Me PalmS NRAS, S-Farn-Me-2xPalmS HRAS, S-Farn-Me KRAS4B
  S-Farn-Me-PalmS KRAS4A: with S-farnesyl-L-cysteine methyl ester at 186, S-palmitoyl-L-cysteine at 180
  S-Farn-Me PalmS NRAS: with S-farnesyl-L-cysteine methyl ester at 186, S-palmitoyl-L-cysteine at 181
  S-Farn-Me-2xPalmS HRAS: with S-farnesyl-L-cysteine methyl ester at 186, S-palmitoyl-L-cysteine at 181, S-palmitoyl-L-cysteine at 184
  S-Farn-Me KRAS4B: with S-farnesyl-L-cysteine methyl ester at 185
  p21 RAS:GTP = complex of GTP, mature p21 RAS
References, PMID: 23220880, 22908275

Step 7: Phosphorylated heterodimers of ERBB2 ECD mutants and EGFR bind GRB2:GAB1
ERBB2 G309E and ERBB2 S310F activate PI3K/AKT signaling, demonstrated by activating phosphorylation of AKT1 (Greulich et al. 2012). Activation of PI3K/AKT signaling downstream of ERBB2 G309A has not been tested. It is assumed that phosphorylated heterodimers of ERBB2 ECD mutants and EGFR, like the wild type heterodimers of ERBB2 and EGFR, can bind to the GRB2:GAB1 complex.
GRB2:GAB1 [cytosol] + p-6Y-ERBB2 ECD mutants:EGF:p-6Y-EGFR [plasma membrane] => p-6Y-ERBB2 ECD mutants:EGF:p-6Y-EGFR:GRB2:GAB1 [plasma membrane]
Where:
  GRB2:GAB1 = complex of GAB1, GRB2-1
  p-6Y-ERBB2 ECD mutants:EGF:p-6Y-EGFR:GRB2:GAB1 = complex of GRB2:GAB1, p-6Y-ERBB2 ECD mutants:EGF:p-6Y-EGFR
References, PMID: 22908275
Next: step 8

Step 8: Phosphorylated heterodimers of ERBB2 ECD mutants and EGFR, in complex with GRB2:GAB1, bind PI3K
ERBB2 G309E and ERBB2 S310F activate PI3K/AKT signaling, demonstrated by activating phosphorylation of AKT1 (Greulich et al. 2012). It is assumed that phosphorylated heterodimers of ERBB2 ECD mutants and EGFR, like the wild type heterodimers of ERBB2 and EGFR, can bind to the GRB2:GAB1 complex, leading to the recruitment of the PI3K complex.
p-6Y-ERBB2 ECD mutants:EGF:p-6Y-EGFR:GRB2:GAB1 [plasma membrane] + PIK3CA:PIK3R1 [cytosol] => p-6Y-ERBB2 ECD mutants:EGF:p-6Y-EGFR:GRB2:GAB1:PI3K [plasma membrane]
Where:
  PIK3CA:PIK3R1 = complex of PIK3CA, PIK3R1
  p-6Y-ERBB2 ECD mutants:EGF:p-6Y-EGFR:GRB2:GAB1:PI3K = complex of p-6Y-ERBB2 ECD mutants:EGF:p-6Y-EGFR:GRB2:GAB1, PIK3CA:PIK3R1
References, PMID: 22908275
Next: step 9

Step 9: PI3K bound to phosphorylated heterodimers of ERBB2 ECD mutants and EGFR converts PIP2 to PIP3
ERBB2 G309E and ERBB2 S310F activate PI3K/AKT signaling, demonstrated by activating phosphorylation of AKT1 (Greulich et al. 2012). It is assumed that phosphorylated heterodimers of ERBB2 ECD mutants and EGFR, like the wild type heterodimers of ERBB2 and EGFR, can bind to the GRB2:GAB1 complex, leading to recruitment of the PI3K complex, which results in conversion of PIP2 to PIP3 and activation of the AKT signaling.
PIP2 [plasma membrane] + ATP [cytosol] => PIP3 [plasma membrane] + ADP [cytosol]
Catalyst: p-6Y-ERBB2 ECD mutants:EGF:p-6Y-EGFR:GRB2:GAB1:PI3K [plasma membrane], 1-phosphatidylinositol-4,5-bisphosphate 3-kinase activity (EC 2.7.1.153)
Where:
  PIP2 = 1-phosphatidyl-1D-myo-inositol 4,5-bisphosphate(5-)
  PIP3 = 1-phosphatidyl-1D-myo-inositol 3,4,5-trisphosphate(7-)
References, PMID: 23220880, 22908275

Step 10: GRB2:SOS1 binds to phosphorylated heterodimers of ERBB2 ECD mutants and EGFR
RAS signaling is activated dowsntream of ERBB2 ECD mutants ERBB2 G309A (Bose et al. 2013), ERBB2 G309E (Greulich et al. 2012) and ERBB2 S310F (Greulich et al. 2012), as evidenced by activating phosphorylation of ERKs (MAPK1 and MAPK3). It is assumed that phosphorylated heterodimers of ERBB2 ECD mutants and EGFR, like phosphorylated heterodimers of the wild type ERBB2, can directly recruit the GRB2:SOS1 complex.
GRB2-1:SOS1 [cytosol] + p-6Y-ERBB2 ECD mutants:EGF:p-6Y-EGFR [plasma membrane] => p-6Y-ERBB2 ECD mutants:EGF:p-6Y-EGFR:GRB2:SOS1 [plasma membrane]
Where:
  p-6Y-ERBB2 ECD mutants:EGF:p-6Y-EGFR:GRB2:SOS1 = complex of GRB2-1:SOS1, p-6Y-ERBB2 ECD mutants:EGF:p-6Y-EGFR
References, PMID: 23220880, 22908275
Next: step 11

Step 11: RAS activation by SOS1 bound to phosphorylated heterodimers of ERBB2 ECD mutants and EGFR through GRB2
RAS signaling is activated dowsntream of ERBB2 ECD mutants ERBB2 G309A (Bose et al. 2013), ERBB2 G309E (Greulich et al. 2012) and ERBB2 S310F (Greulich et al. 2012), as evidenced by activating phosphorylation of ERKs (MAPK1 and MAPK3). It is assumed that phosphorylated heterodimers of ERBB2 ECD mutants and EGFR, like phosphorylated heterodimers of the wild type ERBB2, can directly recruit the GRB2:SOS1 complex, leading to guanyl nucleotide exchange on RAS and activation of RAS signaling.
p21 RAS:GDP [plasma membrane] + GTP [cytosol] => GDP [cytosol] + p21 RAS:GTP [plasma membrane]
Catalyst: p-6Y-ERBB2 ECD mutants:EGF:p-6Y-EGFR:GRB2:SOS1 [plasma membrane], guanyl-nucleotide exchange factor activity
References, PMID: 23220880, 22908275

Step 12: Phosphorylated heterodimers of ERBB2 ECD mutants and EGFR bind PLCG1
PLCgamma1 signaling is activated dowsntream of ERBB2 ECD mutants ERBB2 G309A (Bose et al. 2013), ERBB2 G309E (Greulich et al. 2012) and ERBB2 S310F (Greulich et al. 2012), as evidenced by activating phosphorylation of PLCG1. It is assumed that heterodimers of ERBB2 ECD mutants and EGFR, like the wild type heterodimers of ERBB2 and EGFR, bind to PLCG1.
PLCG1 [cytosol] + p-6Y-ERBB2 ECD mutants:EGF:p-6Y-EGFR [plasma membrane] => p-6Y-ERBB2 ECD mutants:EGF:p-6Y-EGFR:PLCG1 [plasma membrane]
Where:
  p-6Y-ERBB2 ECD mutants:EGF:p-6Y-EGFR:PLCG1 = complex of PLCG1, p-6Y-ERBB2 ECD mutants:EGF:p-6Y-EGFR
References, PMID: 23220880, 22908275
Next: step 13

Step 13: Phosphorylated heterodimers of ERBB2 ECD mutants and EGFR phosphorylate PLCG1
PLCgamma1 signaling is activated dowsntream of ERBB2 ECD mutants ERBB2 G309A (Bose et al. 2013), ERBB2 G309E (Greulich et al. 2012) and ERBB2 S310F (Greulich et al. 2012), as evidenced by activating phosphorylation of PLCG1. It is assumed that heterodimers of ERBB2 ECD mutants and EGFR, like the wild type heterodimers of ERBB2 and EGFR, bind to and phosphorylated PLCG1, leading to activation of PLCG1 signaling.
p-6Y-ERBB2 ECD mutants:EGF:p-6Y-EGFR:PLCG1 [plasma membrane] + 4 ATP [cytosol] => 4 ADP [cytosol] + p-6Y-ERBB2 ECD mutants:EGF:p-6Y-EGFR [plasma membrane] + p-PLCG1 [plasma membrane]
Catalyst: p-6Y-ERBB2 ECD mutants:EGF:p-6Y-EGFR:PLCG1 [plasma membrane], protein tyrosine kinase activity (EC 2.7.10.2)
Where:
  p-PLCG1: with O4'-phospho-L-tyrosine at 472, O4'-phospho-L-tyrosine at 771, O4'-phospho-L-tyrosine at 783, O4'-phospho-L-tyrosine at 1253
References, PMID: 23220880, 22908275

Step 14: ERBB2 ECD mutants bind trastuzumab
Comapred with the wild type ERBB2, ERBB2 G309E, ERBB2 S310F and ERBB2 S310Y are more sensitive to the ERBB2-directed therapeutic antibody trastuzumab (herceptin) (Greulich et al. 2012). ERBB2 G309A was also responsive to trastuzumab (Bose et al. 2013).
ERBB2 ECD mutants:ERBIN:HSP90:CDC37 [plasma membrane] + D5v8 (5082) [extracellular region] => ERBB2 ECD mutants:ERBIN:HSP90:CDC37:trastuzumab [plasma membrane]
References, PMID: 23220880, 22908275

Step 15: ERBB2 ECD mutants bind TKIs
Comapred with the wild type ERBB2, ERBB2 G309E, ERBB2 S310F and ERBB2 S310Y are more sensitive to tyrosine kinase inhibitors lapatinib, neratinib and afatinib (Greulich et al. 2012). ERBB2 G309A was also responsive to lapatinib and neratinib (Bose et al. 2013).
Anti-ERBB2 TKIs [cytosol] + ERBB2 ECD mutants:ERBIN:HSP90:CDC37 [plasma membrane] => ERBB2 ECD mutants:ERBIN:HSP90:CDC37:TKIs [plasma membrane]
References, PMID: 23220880, 22908275

Participating genes (17): 5082, CDC37, EGF, EGFR, ERBB2, ERBIN, GAB1, GRB2, HRAS, HSP90AA1, KRAS, NRAS, PIK3CA, PIK3R1, PLCG1, SHC1, SOS1